# AraC family transcriptional regulator, mar-sox-rob regulon activator
KEGG ortholog K13632
Symbol: marA

Pathways
* Cationic antimicrobial peptide (CAMP) resistance (map01503)

Modules
* Multidrug resistance, repression of porin OmpF (M00746)

Functional classification
* KEGG Orthology (KO) > Brite Hierarchies > Protein families: genetic information processing > Transcription factors
* KEGG Orthology (KO) > Brite Hierarchies > Protein families: signaling and cellular processes > Antimicrobial resistance genes
* Transcription factors > Prokaryotic type > Helix-turn-helix > AraC family
* Antimicrobial resistance genes > Gene sets > Multipdrug resistance modules > Multidrug resistance, repression of porin OmpF

Genes in model organisms
* Escherichia coli K-12 MG1655: marA

Cross-references
* COG: COG2207

References
* Grkovic S et al. Regulation of bacterial drug export systems. Microbiol Mol Biol Rev 66:671-701, table of contents (2002) doi:10.1128/MMBR.66.4.671-701.2002
* Warner DM and Levy SB. Different effects of transcriptional regulators MarA, SoxS and Rob on susceptibility of Escherichia coli to cationic antimicrobial peptides (CAMPs): Rob-dependent CAMP induction of the marRAB operon. Microbiology 156:570-8 (2010) doi:10.1099/mic.0.033415-0
